Ligand: D-myo-Inositol 3,4,5,6-tetrakisphosphate
Organism: Mus musculus

Receptors in cell-cell communication lists:
- Ano1 (Anoctamin-1): listed by MEBOCOST; metabolite channel